# riboflavin biosynthesis RibT protein
KEGG ortholog K02859
Symbol: ribT

Genes in model organisms:
Bacillus subtilis subsp. subtilis 168: ypzK
